Equation: a CDP-1,2-diacyl-sn-glycerol + L-serine = a 1,2-diacyl-sn-glycero-3-phospho-L-serine + CMP + H(+)
Left side:
- a CDP-1,2-diacyl-sn-glycerol [CDP-diacylglycerol(2−)]: CHEBI:58332; formula C14H17N3O15P2R2, charge -2; SMILES [1*]C(=O)OC[C@H](COP(=O)([O-])OP(=O)([O-])OC[C@H]1O[C@@H](n2ccc(N)nc2=O)[C@H](O)[C@@H]1O)OC([2*])=O
- L-serine [L-serine zwitterion]: CHEBI:33384; formula C3H7NO3, charge 0; SMILES [NH3+][C@@H](CO)C(=O)[O-]
Right side:
- a 1,2-diacyl-sn-glycero-3-phospho-L-serine [3-sn-phosphatidyl-L-serine(1−)]: CHEBI:57262; formula C8H11NO10PR2, charge -1; SMILES *C(=O)OC[C@H](COP(=O)([O-])OC[C@H]([NH3+])C(=O)[O-])OC(*)=O
- CMP [cytidine 5'-monophosphate(2−)]: CHEBI:60377; formula C9H12N3O8P, charge -2; SMILES Nc1ccn([C@@H]2O[C@H](COP(=O)([O-])[O-])[C@@H](O)[C@H]2O)c(=O)n1
- H(+) [hydron]: CHEBI:15378; formula H, charge 1; SMILES [H+]
Reaction SMILES (left to right): [1*]C(=O)OC[C@H](COP(=O)([O-])OP(=O)([O-])OC[C@H]1O[C@@H](N2C=CC(N)=NC2=O)[C@H](O)[C@@H]1O)OC([2*])=O.[NH3+][C@@H](CO)C(=O)[O-]>>*C(=O)OC[C@H](COP(=O)([O-])OC[C@H]([NH3+])C(=O)[O-])OC(*)=O.NC1=NC(=O)N([C@@H]2O[C@H](COP(=O)([O-])[O-])[C@@H](O)[C@H]2O)C=C1.[H+]
Status: approved, chemically balanced.

Enzymes curated in Swiss-Prot (16 proteins, 14 organisms):
- Escherichia coli (strain K12): pssA (P23830; experimental; PMID:39693441, PMID:8824831)
- Saccharomyces cerevisiae (strain ATCC 204508 / S288c) (Baker's yeast): CHO1 (P08456; experimental; PMID:6088519, PMID:6274497)
- Schizosaccharomyces pombe (strain 972 / ATCC 24843) (Fission yeast): pps1 (O94584; experimental; PMID:17905925)
- Bacillus subtilis (strain 168): pssA (P39823)
- Encephalitozoon cuniculi (strain GB-M1) (Microsporidian parasite): PSS (Q95ZE2)
- Haemophilus influenzae (strain ATCC 51907 / DSM 11121 / KW20 / Rd): pssA (P44704)
- Helicobacter pylori (strain ATCC 700392 / 26695) (Campylobacter pylori): pssA (Q48269)
- Helicobacter pylori (strain J99 / ATCC 700824) (Campylobacter pylori J99): pssA (Q9ZM68)
- Methanocaldococcus jannaschii (strain ATCC 43067 / DSM 2661 / JAL-1 / JCM 10045 / NBRC 100440) (Methanococcus jannaschii): pssA (Q58609)
- Mycobacterium bovis (strain ATCC BAA-935 / AF2122/97): pssA (P59949)
- Mycobacterium leprae (strain TN): pssA (Q9ZBM2)
- Mycobacterium tuberculosis (strain ATCC 25618 / H37Rv): pssA (P9WPG1)
- Mycobacterium tuberculosis (strain CDC 1551 / Oshkosh): pssA (P9WPG0)
- Oryza sativa subsp. japonica (Rice): PSS1 (Q0JR55); PSS3 (Q5N8Q3); PSS2 (Q6I628)

Literature: PMID:187212

Enzyme classification: EC 2.7.8.8, CDP-diacylglycerol--serine O-phosphatidyltransferase
Gene Ontology function: GO:0003882 CDP-diacylglycerol-serine O-phosphatidyltransferase activity
Cross-references: EcoCyc PHOSPHASERSYN-RXN; MetaCyc PHOSPHASERSYN-RXN; KEGG R01800
Rhea entry RHEA:16913.
